Pathway figure: Hypothetical model for transcriptional regulation of Tspo in hormone- and cAMP- responsive MA-10 Leydig cells, and non-responsive NIH/3T3 fibroblasts
Paper: Regulation of Translocator Protein 18 kDa (TSPO) Expression in Health and Disease States. Amani Batarseh, et al. Mol Cell Endocrinol. ;327(1-2):1-12. PMC2922062, Figure 1

Caption: Hypothetical model for transcriptional regulation of Tspo in hormone- and cAMP- responsive MA-10 Leydig cells, and non-responsive NIH/3T3 fibroblasts. Data presented in this review identified PKCε as the key regulator of Tspo expression. Activation of PKCε, mediated through a MAPK-ERK pathway, targets the AP-1, Ets, and STAT3 transcription factors, whose binding sites are localized to the −805/−515-bp region upstream of the Tspo transcription start site. Ets and Sp1/Sp3 transcription factors play a major role in basal Tspo transcription, and epigenetic modifications of Tspo may also play a role in its expression. Upon activation, PKCε is translocated to the outer mitochondrial membrane, where it interacts with the two primary TSPO-associated proteins VDAC and ANT. Cross-talk between PKC and cAMP-dependent protein kinase (PKA) is possible. Known interactions are denoted by solid lines and hypothetical pathways are denoted by dotted lines.
